3-[3-(trifluoromethyl)phenyl]-1-methylurea (cpd39189) in ModelSEED biochemistry

formula C9H9F3N2O, charge 0; SMILES CNC(=O)Nc1cccc(C(F)(F)F)c1; InChIKey SPOVEJAPXRPMBI-UHFFFAOYSA-N

Synonyms: N'-[3-(trifluoromethyl)phenyl]-N-methylurea; fluometuron-monodemethyl

MetaCyc CPD-23278; ChEBI 157704

Formed in:
- O2 + 2 H+ + Fluometuron + 2 reduced [2Fe-2S]-[ferredoxin] <=> H2O + Formaldehyde + 3-[3-(trifluoromethyl)phenyl]-1-methylurea + 2 oxidized [2Fe-2S]-[ferredoxin] (rxn55948)
- O2 + 2 H+ + Fluometuron + 2 Reduced-ferredoxins <=> H2O + Formaldehyde + 2 Oxidized-ferredoxins + 3-[3-(trifluoromethyl)phenyl]-1-methylurea (rxn60219)